Organism: Colwellia psychrerythraea (strain 34H / ATCC BAA-681) (Vibrio psychroerythus)

Member: tRNA-cytidine(32) 2-sulfurtransferase, gene ttcA (CPS_2974), UniProt Q47ZU5, EC 2.8.1.-
  cytidine(32) in tRNA + S-sulfanyl-L-cysteinyl-[cysteine desulfurase] + AH2 + ATP => 2-thiocytidine(32) in tRNA + L-cysteinyl-[cysteine desulfurase] + A + AMP + diphosphate + H(+) [RHEA:57048]
  Cofactors: Mg(2+), [4Fe-4S] cluster
  Location: Cytoplasm
  Function: Catalyzes the ATP-dependent 2-thiolation of cytidine in position 32 of tRNA, to form 2-thiocytidine (s(2)C32). The sulfur atoms are provided by the cysteine/cysteine desulfurase (IscS) system.
  Evidence for the pathway: by sequence model

Pathway: tRNA modification in Colwellia psychrerythraea (strain 34H / ATCC BAA-681) (Vibrio psychroerythus).
